A glycan

Properties:
- Mass: 2645.4 (Asn)
- Composition: (Gal)4 (GlcNAc)6 (Man)3 (Neu5Ac)1 (Asn)1

This glycan is (Gal)4 (GlcNAc)6 (Man)3 (Neu5Ac)1 (Asn)1.
KEGG glycan G04336

Cross-references:
- CCSD
- GlyTouCan: G53485VW
- JCGGDB: JCGG-STR000519
